Pathway figure: How rhizobial symbionts invade plants: the Sinorhizobium–Medicago model
Paper: How rhizobial symbionts invade plants: the Sinorhizobium–Medicago model. Kathryn M. Jones, et al. Nat Rev Microbiol. ;5(8):619-633. PMC2766523, F2

Caption: A complete response of Medicago truncatula to Nod factor (NF) from Sinorhizobium meliloti requires multiple extracellular-domain-containing cell-surface receptors, including the LysM family receptors MtNFP and MtLYK3/HCL. DMI2 encodes a leucine-rich-repeat receptor kinase that is localized to the membrane and is required for tight root hair curling around the bacteria. Downstream of NF, DMI1 encodes a ligand-gated ion channel that localizes to the nuclear membrane. DMI3 encodes a Ca2+–calmodulin-dependent protein kinase that is required for the induction of cell division in the root cortex and for the transcriptional changes required for the establishment of the symbiosis. Two GRAS family transcriptional regulators, nodulation signalling pathway 1 (NSP1) and NSP2, are also required for Nod-factor-induced transcriptional changes. The response to NF also involves Ca2+ spiking.
